Proposed marfuraquinocins biosynthesis pathway specified by the mfq gene cluster in Streptomyces sp
Heterologous Expression and CRISPR/Cas9-Assisted Manipulation
of the Hybrid Gene Cluster Specifying the Biosynthesis of Meroterpenoids
and Phenazines. Olha Schneider, et al. ACS Synth Biol. 2025 Dec 23;15(1). PMC12814520, F3

Proposed marfuraquinocins biosynthesis pathway specified by the mfq gene cluster in Streptomyces sp. S4.7. THNtetrahydrohynaphthalene; PHNpentahydrohynaphthalene; FPPfarnesylpyrophosphate; SAMS-adenosylmethionine
